Mitomycin
Mus musculus, Comparative Toxicogenomics Database, MeSH D016685

Mitomycin results in increased expression of mRNA:
- Abhd4, Apaf1, Ascl2, Bloc1s2, Ccng1, Cdc42bpg, Cdkn1a, Cers4, Ckap2, Commd3, Crip2, Dapk1, Dcaf4, Ddias, Ddit4l, Dnajb5, Dnajc9, Efs, Ercc5, Exoc4, Foxj1, Gria3, Hpcal1, Igdcc4, Inka2, Lpin1, Mapkapk3, Mcam, Mdm2, Mlec, Mmrn2, Nr3c1, Obsl1, Pcgf3, Phlda3, Rhbdf2, Rtkn, Siva1, Spc25, St14, Tbc1d8, Tmbim4, Tmem19, Wnt9a, Zfp365 (PMID 25270620)
- Btg2, Ephx1, Perp (PMID 21382384)
- Bscl2, Srxn1 (PMID 22003191)
- Birc5 (PMID 18250050)

Mitomycin results in decreased expression of mRNA:
- Akirin2, Arhgap19, Arl6ip1, Atf4, Atrnl1, Aurka, Bmal1, Bmp2, Ccnb1, Cdc20, Cdk1, Cebpg, Cenpf, Cep89, Chac1, Ckap2l, Cks2, Cobl, Cphx1, Cry1, Dbf4, Dip2c, Erc2, Fhit, Gpihbp1, Gpsm2, H1f0, Hamp, Ifrd1, Incenp, Kcne3, Kif23, Mis18bp1, Nfil3, Nrf1, Nusap1, Plk1, Pnrc2, Prc1, Rbpms, Sco1, Slc1a4, Stbd1, Tent4a, Tpx2, Trib3, Zdhhc14, Zmynd11 (PMID 25270620)

Mitomycin results in decreased expression of protein:
- Dnmt1, Dnmt3a, Ogg1 (PMID 27032448)

Mitomycin results in increased expression of protein:
- Birc5 (PMID 18250050)
- Mecp2 (PMID 27032448)

Mitomycin results in increased mutagenesis of gene:
- Tk1 (PMID 19237551)

Interactions in context:
- [methoxyamine results in decreased activity of APEX1 protein] which results in increased susceptibility to Mitomycin (PMID 21357694)
- ARIH1 mutant form results in increased susceptibility to Mitomycin (PMID 25624349)
- POLB results in decreased susceptibility to Mitomycin (PMID 21357694)
- POLQ results in decreased susceptibility to Mitomycin (PMID 21883722)
- RAD51C results in decreased susceptibility to Mitomycin (PMID 20471405)
- UNG results in decreased susceptibility to Mitomycin (PMID 21357694)
- XPA protein results in decreased susceptibility to Mitomycin (PMID 23153559)

Effects on cell and tissue processes:
- Mitomycin results in decreased C-5 methylation of cytosine, in Prefrontal Cortex (PMID 27032448)
- Mitomycin affects the reaction [1,4-dihydroxyanthraquinone affects cellular metabolic process], in L Cells (PMID 26178874)
- Mitomycin affects the reaction [alizarin affects cellular metabolic process], in L Cells (PMID 26178874)
- Mitomycin results in increased membrane lipid catabolic process, in Lung, Microsomes (PMID 6411900)
- Mitomycin results in increased membrane lipid catabolic process, in Kidney, Microsomes (PMID 6411900)
- Mitomycin results in increased micronucleus organization, in Reticulocytes (PMID 30944280)
- Mitomycin results in increased micronucleus organization, in Bone Marrow Cells, Erythrocytes (PMID 32512035)
- Mitomycin results in increased replication-born double-strand break repair via sister chromatid exchange, in Bone Marrow (PMID 6409956)
